MNXR184971: glutathione-S-conjugate glycine hydrolase

Reaction: glycine (MNXM29) + (gamma-glutamylcysteine-S-yl)-bimane (MNXM818973) = (glutathion-S-yl)-bimane (MNXM818970) + H2O (WATER)
Mass and charge balanced.
Compounds:
- glycine (MNXM29; chebi:57305), C2H5NO2, charge 0, SMILES [NH3+]CC(=O)[O-]
- (gamma-glutamylcysteine-S-yl)-bimane (MNXM818973; metacycM:CPD-21164), C18H23N4O7S, charge -1, SMILES CC1=C(C)N2C(CSC[C@H](NC(=O)CC[C@H]([NH3+])C(=O)[O-])C(=O)[O-])=C(C)C(=O)N2C1=O
- (glutathion-S-yl)-bimane (MNXM818970; metacycM:CPD-21160), C20H26N5O8S, charge -1, SMILES CC1=C(C)N2C(CSC[C@H](NC(=O)CC[C@H]([NH3+])C(=O)[O-])C(=O)NCC(=O)[O-])=C(C)C(=O)N2C1=O
- H2O (WATER; mnx:WATER), H2O, charge 0, SMILES [H]O[H]
EC numbers: 3.4.17.25 (glutathione-S-conjugate glycine hydrolase)

The same reaction in each source database:
- MetaCyc RXN-19570: (glutathion-S-yl)-bimane + H2O => (gamma-glutamylcysteine-S-yl)-bimane + glycine
- ModelSEED rxn43109: H2O + (glutathion-S-yl)-bimane = Glycine + (gamma-glutamylcysteine-S-yl)-bimane
